LncRNA-mRNA expression correlation network (co-expression network) analysis of core mRNAs and their correlated lncRNAs
Comprehensive analysis of long non-coding RNA and mRNA expression profile in rectal cancer. De-Zhong Wang, et al. Chin Med J (Engl). 2020 Jun 5;133(11):1312-1321. PMC7289300, F5

LncRNA-mRNA expression correlation network (co-expression network) analysis of core mRNAs and their correlated lncRNAs. In the network, nodes represent mRNAs, boxes represent lncRNAs, and the size of the node's area represents the value of betweenness centrality. Red indicates up-regulation, and blue indicates down-regulation. The lines between nodes indicate a correlative relationship within the group; solid lines represent positive correlations, and dotted lines represent negative correlations. In the lncRNA target pathway network, circles represent pathways, squares represent lncRNAs, and edges represent the relationships between them. lncRNA: Long noncoding RNA.

Candidate Homo sapiens genes, from OCR of the figure and alias matching: MAGED2, CASC19, AIP, SNRPD2, MYC, PRSS22, DUSP14
